Gm13629 PMID:26035178
Organism: Mus musculus
Type: Gene Ontology causal activity model
Gene products: Gm13629, Scn9a

Activities:
1. activity of Gm13629 [sequence orthology: PMID 26035178]
   is causally upstream of or within, negative effect (-) step 2 (gene expression) [sequence orthology: PMID 26035178] (Overexpression analyses of the human NAT in human embryonic kidney (HEK293A) and human neuroblastoma (SH-SY5Y) cell lines show that it can function to downregulate Nav1.7 mRNA, protein levels)
2. gene expression
   input: Scn9a [PMID 26035178]
3. activity of Gm13629 [sequence orthology: PMID 26035178]
   is causally upstream of or within, negative effect (-) sodium ion transmembrane transport [sequence orthology: PMID 26035178]